D-glucarate degradation in Pseudomonas putida (strain W619)

Class: Carbohydrate acid metabolism

Sub-pathway: 2,5-dioxopentanoate from D-glucarate
Step 2 of 2: Probable 5-dehydro-4-deoxyglucarate dehydratase, gene PputW619_2814, UniProt B1J9C7, EC 4.2.1.41
  5-dehydro-4-deoxy-D-glucarate + H(+) = 2,5-dioxopentanoate + CO2 + H2O [RHEA:24608]
  Evidence for the pathway: by sequence model
